Relations of Homo sapiens ASAH2 in HumanCyc, through Pathway Commons
Pathway Commons derived these pairs by rule from the database's reactions. Any PMIDs belong to those reactions, and may not test the pair.

ASAH2 catalyses a step that follows the step catalysed by DEGS1; ENPP7 [PMID 9520418, 10823942, 12566438, 12885774, 15458386, 15845354 and 1 more]; GALC; GBA1; GBA2 [PMID 11489889, 15845354, 16229686, 17105727]; GBA3 [PMID 17595169]; LCT [PMID 6790523]; SMPD1; SMPD2 [PMID 9520418, 10823942, 12566438, 12885774, 15458386, 15845354 and 1 more]; SMPD3 [PMID 9520418, 10823942, 12566438, 12885774, 15458386, 15845354 and 1 more]; SMPD4 [PMID 16517606].
ASAH2 catalyses a step that precedes the step catalysed by CERS3 [PMID 22038835].
ASAH2 controls consumption of ceramide.
ASAH2 controls production of sphingoid base(1+) [PMID 15845354, 16229686].